MNXR194390: reaction in the MetaNetX namespace

Reaction: H(+) + NADPH + naphthalene-1,2-diol = (1R,2R)-1,2-dihydronaphthalene-1,2-diol + NADP(+)
Mass and charge balanced.

The same reaction in each source database:
- Rhea 65224: (1R,2R)-1,2-dihydronaphthalene-1,2-diol + NADP(+) = naphthalene-1,2-diol + NADPH + H(+)
